A KEGG ortholog group

Functional classification:
  KEGG Orthology (KO) > Brite Hierarchies > Protein families: genetic information processing > Membrane trafficking
  Enzymes > 2. Transferases > 2.3  Acyltransferases > 2.3.1  Transferring groups other than aminoacyl groups > 2.3.1.256  N-terminal methionine Nalpha-acetyltransferase NatC
  Membrane trafficking > Endosome - Lysosome transport > Arf GTPases and associated proteins > N-acetyl transferase complex C (NatC)

Name of this ortholog: N-alpha-acetyltransferase 30
KEGG ortholog K00670
Symbol: NAA30, MAK3
EC: 2.3.1.256

Genes in model organisms:
  Homo sapiens (human): NAA30
  Mus musculus (house mouse): Naa30
  Drosophila melanogaster (fruit fly): Naa30A, Naa30B
  Caenorhabditis elegans (nematode): natc-2
  Saccharomyces cerevisiae (budding yeast): MAK3
  Arabidopsis thaliana (thale cress): ATMAK3
  Rattus norvegicus (rat): Naa30
  Danio rerio (zebrafish): naa30
  Schizosaccharomyces pombe (fission yeast): naa30
  Oryza sativa japonica (Japanese rice): 4350619

Cross-references:
  COG: COG0454 COG0456
  GO: 0004596

References:
  Starheim KK et al. Knockdown of human N alpha-terminal acetyltransferase complex C leads to p53-dependent apoptosis and aberrant human Arl8b localization. Mol Cell Biol 29:3569-81 (2009) doi:10.1128/MCB.01909-08
